beta-D-glucosyl-(1<->1)-N-octadecanoylsphing-4-enine + H2O = N-octadecanoylsphing-4-enine + D-glucose
Rhea reaction RHEA:59284

Left side:
- beta-D-glucosyl-(1<->1)-N-octadecanoylsphing-4-enine [β-D-glucosyl-N-octadecanoylsphingosine]: CHEBI:84719; formula C42H81NO8, charge 0; SMILES CCCCCCCCCCCCC/C=C/[C@@H](O)[C@H](CO[C@@H]1O[C@H](CO)[C@@H](O)[C@H](O)[C@H]1O)NC(=O)CCCCCCCCCCCCCCCCC
- H2O [water]: CHEBI:15377; formula H2O, charge 0; SMILES O
Right side:
- N-octadecanoylsphing-4-enine [N-octadecanoylsphingosine]: CHEBI:72961; formula C36H71NO3, charge 0; SMILES CCCCCCCCCCCCC/C=C/[C@@H](O)[C@H](CO)NC(=O)CCCCCCCCCCCCCCCCC
- D-glucose [D-glucopyranose]: CHEBI:4167; formula C6H12O6, charge 0; SMILES OC[C@H]1OC(O)[C@H](O)[C@@H](O)[C@@H]1O
Reaction SMILES (left to right): CCCCCCCCCCCCC/C=C/[C@@H](O)[C@H](CO[C@@H]1O[C@H](CO)[C@@H](O)[C@H](O)[C@H]1O)NC(=O)CCCCCCCCCCCCCCCCC.[H]O[H]>>CCCCCCCCCCCCC/C=C/[C@@H](O)[C@H](CO)NC(=O)CCCCCCCCCCCCCCCCC.OC[C@H]1OC(O)[C@H](O)[C@@H](O)[C@@H]1O
Status: approved, chemically balanced.
Gene Ontology function: GO:0004348 glucosylceramidase activity
Specific form of: a beta-D-glucosyl-(1<->1')-N-acylsphing-4-enine + H2O = an N-acylsphing-4-enine + D-glucose (RHEA:13269)

Enzymes curated in Swiss-Prot (3 proteins, 3 organisms):
- Homo sapiens (Human): GBA3, Cytosolic beta-glucosidase (Q9H227; physiological direction left-to-right; experimental; PMID:17595169)
- Cavia porcellus (Guinea pig): Gba3, Cytosolic beta-glucosidase (P97265; physiological direction left-to-right; by similarity)
- Pongo abelii (Sumatran orangutan) (Pongo pygmaeus abelii): GBA3, Cytosolic beta-glucosidase (Q5RF65; physiological direction left-to-right; by similarity)

Literature: PMID:17595169
